A compound

Properties
- Formula: C97H158N8O30P2
- Exact mass: 1977.0559
- Mol weight: 1978.2755

Pathways
- Vancomycin resistance (map01502)

The compound described above: Undecaprenyl-diphospho-N-acetylmuramoyl-(N-acetylglucosamine)-L-alanyl-D-glutamyl-LL-2,6-diaminopimeloyl-(glycyl)-D-alanyl-D-lactate
KEGG compound C20882
Also called: Und-PP-MurNAc-(GlcNAc)-L-Ala-D-Glu-LL-dap-(Gly)-D-Ala-D-Lac; Undecaprenyl-diphospho-N-acetylmuramoyl-(N-acetylglucosamine)-L-alanyl-gamma-D-glutamyl-LL-2,6-diaminopimeloyl-(glycyl)-D-alanyl-D-lactate

Cross-references
- PubChem: 254741348
